# Postsynaptic cell membrane
Organism: Homo sapiens
Source: UniProt keyword, keyword

Members (154):
ABHD17A, ABHD17B, ABHD17C, ADGRL2, ADGRL3, AKAP5, ANK2, ANK3, ARC, ASIC1, ATAD1, ATP6AP2, CACNA1C, CACNG5, CACNG8, CBLN1, CHRM1, CHRM2, CHRM3, CHRM4, CHRM5, CHRNA1, CHRNA7, CHRNB1, CHRND, CHRNE, CHRNG, CLCN2, CLSTN1, CLSTN2, CLSTN3, CNIH2, CNIH3, COL13A1, DAG1, DAGLA, DDN, DGKB, DMD, DNAJA3, DTNBP1, EPHA4, FAIM2, FBXO45, FMR1, GABBR1, GABBR2, GABRA1, GABRA2, GABRA3
GABRA4, GABRA5, GABRA6, GABRB1, GABRB2, GABRB3, GABRE, GABRG1, GABRG2, GABRG3, GABRQ, GABRR1, GABRR2, GABRR3, GLRA1, GLRA2, GLRA3, GLRB, GPER1, GPHN, GPR158, GPR179, GRIA1, GRIA2, GRIA3, GRIA4, GRID1, GRID2, GRID2IP, GRIK1, GRIK2, GRIK3, GRIK4, GRIK5, GRIN1, GRIN2A, GRIN2B, GRIN2C, GRIN2D, GRIN3A, GRIN3B, GRIP1, GRM1, HTR3A, HTR3B, HTR3C, HTR3D, HTR3E, IGSF21, IGSF9B
ITGB3, KCNB1, KCNC2, KCNC3, KCND2, KCNH1, KCNJ4, KCNK2, KCTD12, KCTD16, KCTD8, LHFPL4, LIN7A, LIN7B, LIN7C, LRFN1, LRFN2, LRFN3, LRRC4, LRRC4C, LRRTM1, LRRTM2, LRRTM3, LRRTM4, MUSK, NECTIN3, NETO1, NLGN2, NLGN4X, NLGN4Y, PCDH8, PLPPR4, PRR7, PRRT2, RAPSN, RPH3A, SEMA4C, SHC4, SHISA7, SHISA9, SIGMAR1, SLC9A5, SORCS2, SRGAP2, SSPN, SYAP1, SYNDIG1, TAMALIN, TENM2, TMUB1
TRAPPC4, TRPV1, UTRN, ZC4H2